MNXR113187: 4'-apo-beta,psi-carotenal:NAD+ oxidoreductase

Reaction: NADH + 2 H(+) + neurosporaxanthin = 4'-apo-beta-carotenal + NAD(+) + H2O
Mass and charge balanced.
Compounds:
- NADH (MNXM10; chebi:57945), C21H27N7O14P2, charge -2, SMILES NC(=O)C1=CN([C@@H]2O[C@H](COP(=O)([O-])OP(=O)([O-])OC[C@H]3O[C@@H](N4C=NC5=C4N=CN=C5N)[C@H](O)[C@@H]3O)[C@@H](O)[C@H]2O)C=CC1
- H(+) (MNXM1; mnx:PROTON), H, charge 1, SMILES [H+]
- neurosporaxanthin (MNXM4066; chebi:63069), C35H45O2, charge -1, SMILES CC1=C(/C=C/C(C)=C/C=C/C(C)=C/C=C/C=C(C)/C=C/C=C(C)/C=C/C=C(\C)C(=O)[O-])C(C)(C)CCC1
- 4'-apo-beta-carotenal (MNXM2485; chebi:53157), C35H46O, charge 0, SMILES CC1=C(/C=C/C(C)=C/C=C/C(C)=C/C=C/C=C(C)/C=C/C=C(C)/C=C/C=C(\C)C=O)C(C)(C)CCC1
- NAD(+) (MNXM8; chebi:57540), C21H26N7O14P2, charge -1, SMILES NC(=O)C1=CC=C[N+]([C@@H]2O[C@H](COP(=O)([O-])OP(=O)([O-])OC[C@H]3O[C@@H](N4C=NC5=C4N=CN=C5N)[C@H](O)[C@@H]3O)[C@@H](O)[C@H]2O)=C1
- H2O (WATER; mnx:WATER), H2O, charge 0, SMILES [H]O[H]
EC numbers: 1.2.1.-; 1.2.1.82 (beta-apo-4'-carotenal dehydrogenase)

The same reaction in each source database:
- KEGG R09783 (4'-apo-beta,psi-carotenal:NAD+ oxidoreductase): 4'-Apo-beta,psi-caroten-4'-al + NAD+ + H2O <=> Neurosporaxanthin + NADH + H+
- MetaCyc RXN-11998: 4'-apo-beta-carotenal + NAD+ + H2O => neurosporaxanthin + NADH + 2 H+
- Rhea 31515: 4'-apo-beta-carotenal + NAD(+) + H2O = neurosporaxanthin + NADH + 2 H(+)
- ModelSEED rxn16625 (4'-apo-beta,psi-carotenal:NAD+ oxidoreductase; R09783; beta-apo-4'-carotenal oxygenase): H2O + NAD + 4'-Apo-beta,psi-caroten-4'-al = NADH + 2 H+ + Neurosporaxanthin
